Pathway figure: Autophagy process and signaling pathway on autophagy regulation
Paper: Non-coding RNAs regulate autophagy in kidney disease: friend or foe?. Yankun Li, et al. Autophagy. 2025 Sep 15;21(12). PMC12758291, F2
Possible Homo sapiens genes, matched automatically to the figure's text: PTEN, MTOR, SIRT1, TP53, ATG12, ATG7, ULK1, ATG101, RB1CC1, ATG13, ATG10, CTNNB1, ATG5, BCL2, NRBF2, BECN1, ATG14, PIK3R4, PIK3C3, ATG16L1, ATG3

Caption: Autophagy process and signaling pathway on autophagy regulation. Autophagy can be roughly divided into several stages: 1) initiation, 2) nucleation and vesicle formation, 3) expansion and maturation, and 4) degradation and recycling. Signaling pathways such as those involving AMPK, PI3K-AKT, WNT-CTNNB1/β-catenin and MAPK regulate autophagy by modulating the MTOR complex, the class III phosphatidylinositol 3-kinase (PtdIns3k) complex, the ATG12–ATG5-ATG16L1 complex, and the LC3-II (ATG8-II) complex (created with BioRender.com)
